Pathway figure: Targeting metabolism and AMP-activated kinase with metformin to sensitize non-small cell lung cancer (NSCLC) to cytotoxic therapy: translational biology and rationale for current clinical trials
Paper: Targeting metabolism and AMP-activated kinase with metformin to sensitize non-small cell lung cancer (NSCLC) to cytotoxic therapy: translational biology and rationale for current clinical trials. Michael Troncone, et al. Oncotarget. 2017 Aug 22;8(34):57733-57754. PMC5593680, F2

Caption: Glucose provides cancer cells with substrates not only for energy production but also for biosynthesis of proteins, nucleic acids and fats. Anaerobic glycolysis generates, (i) ribose 5-phosphate to support nucleotide biosynthesis through the pentose phosphate pathway and (ii) pyruvate to generate Acetyl CoA to feed the Krebs (TCA) cycle. The TCA cycle supports the electron transport chain (ETC) to produce ATP from AMP and ADP. However, TCA produced citrate is also transported to the cytoplasm by the tricarboxylate transporter to be cleaved by ATP Citrate Lyase (ACLY) and generate cytoplasmic acetyl-CoA. This is a crucial common step for the initiation of fatty acid (FA) and cholesterol synthesis. A rate limiting step in FA synthesis is the generation of malonyl-CoA from acetyl-CoA, catalyzed by Acetyl-CoA Carboxylase (ACC). Malonyl-CoA is further converted to palmitic acid by fatty acid synthase (FASN) []. On the other hand, conversion of acetyl-CoA to acetoacetyl-CoA, HMG-CoA and finally mevalonate initiates the pathway of synthesis of cholesterol and isoprenoids. A rate limiting step of this pathway is the conversion of HMG-CoA to mevalonate catalyzed by HMG-CoA reductase (HMGR). Products of the mevalonate pathway are important for tumor cell growth. Cholesterol is required for structure and function of plasma membranes, while isoprenoids (farnesyl-PP and geranyl-PP diphosphates) mediate the post-translational modification of oncogenes such as Ras []. Metformin mediates in cells a state of mild metabolic stress through inhibition of aerobic energy production at the mitochondria. It blocks the oxidative phosphorylation (OxPhos) complex I leading to enhancement of cellular AMP/ADP levels and stimulation of AMPK activity through binding to the enzyme's γ-subunit. The metabolic stress induced by metformin also induces LKB1 induced AMPK phosphorylation on AMPKα subunit T172 leading to greater activation. Through AMPK metformin blocks energy consuming biosynthetic pathways such as DNL. At the post-translational level, activated AMPK phosphorylates and inhibits both ACC and HMGR, leading to blockade of both fatty acid and cholesterol synthesis. Metformin blocks lipogenesis and this may be one of the key actions mediating its cytostatic activity.
